Candidate Homo sapiens genes, from OCR of the figure and alias matching: CD28, ATM, PTEN, TSC1, TSC2, RHEB, KLF2, CTLA4, FOXP3, BCL6, EOMES

Caption: Forkhead box O (FOXO) transcription factors make multiple connections with the cellular signalling network. Examples of connecting proteins include: phosphoinositide 3-kinase (PI3K) and AKT,,–; ataxia telangiectasia mutated (ATM),; tuberous sclerosis protein 2 (TSC2); extracellular signal-regulated kinase (ERK); JUN N-terminal kinase (JNK); mammalian STE20-like kinase 1 (MST1),; IκB kinase (IKK),; mammalian target of rapamycin (mTOR); and CREB-binding protein (CBP). The mTOR pathway is inhibited in T cells by metformin, 5-aminoimidazole-4-carboxamide riboside (AICAR) and rapamycin. FOXO transcription factors also affect glycolysis. γc, γ-chain; 4EBP, EIF4E-binding protein 1; AMPK, AMP-activated protein kinase; BCL-6, B cell lymphoma 6; CTLA4, cytotoxic T lymphocyte antigen 4; EOMES, eomesodermin; IL-7Rα, interleukin-7 receptor subunit-α; KLF2, Krüppel-like factor 2; mTORC, mTOR complex; PDK1, 3-phosphoinositide-dependent kinase 1; ROS, reactive oxygen species; S1P1, sphingosine-1-phosphate receptor 1; S6K1, S6 kinase 1; SIRT1, sirtuin 1; TCR, T cell receptor.
Paper: FOXO transcription factors throughout T cell biology. Stephen M. Hedrick, et al. Nat Rev Immunol. ;12(9):10.1038/nri3278. PMC3875397, F1
Pathway figure: FOXO transcription factors throughout T cell biology
